a (2E)-enoyl fatty acid + holo-[ACP] + ATP = a (2E)-enoyl-[ACP] + AMP + diphosphate
Rhea reaction RHEA:74911

Participants:
- a (2E)-enoyl fatty acid [(2E)-enoyl fatty acid anion]: CHEBI:194103; formula C3H2O2R, charge -1; SMILES */C=C/C(=O)[O-]
- holo-[ACP]: GENERIC:9685; reactive part O-(pantetheine-4'-phosphoryl)-L-serine residue (CHEBI:64479)
- ATP [ATP(4−)]: CHEBI:30616; formula C10H12N5O13P3, charge -4; SMILES Nc1ncnc2c1ncn2[C@@H]1O[C@H](COP(=O)([O-])OP(=O)([O-])OP(=O)([O-])[O-])[C@@H](O)[C@H]1O
- a (2E)-enoyl-[ACP]: GENERIC:9925; reactive part O-(S-(2E)-enoylpantetheine-4'-phosphoryl)-L-serine residue (CHEBI:78784)
- AMP [adenosine 5'-monophosphate(2−)]: CHEBI:456215; formula C10H12N5O7P, charge -2; SMILES Nc1ncnc2c1ncn2[C@@H]1O[C@H](COP(=O)([O-])[O-])[C@@H](O)[C@H]1O
- diphosphate [diphosphate(3−)]: CHEBI:33019; formula HO7P2, charge -3; SMILES O=P([O-])([O-])OP(=O)([O-])O
Reaction SMILES (left to right): */C=C/C(=O)[O-].*N[C@@H](COP(=O)([O-])OCC(C)(C)[C@@H](O)C(=O)NCCC(=O)NCCS)C(*)=O.NC1=NC=NC2=C1N=CN2[C@@H]1O[C@H](COP(=O)([O-])OP(=O)([O-])OP(=O)([O-])[O-])[C@@H](O)[C@H]1O>>*/C=C/C(=O)SCCNC(=O)CCNC(=O)[C@H](O)C(C)(C)COP(=O)([O-])OC[C@H](N*)C(*)=O.NC1=NC=NC2=C1N=CN2[C@@H]1O[C@H](COP(=O)([O-])[O-])[C@@H](O)[C@H]1O.O=P([O-])([O-])OP(=O)([O-])O
Status: approved, chemically balanced.
Cross-references: MetaCyc RXN-22671
Comment: Multi-step reaction: RHEA:74915 and RHEA:74919
Specific form of: a fatty acid + holo-[ACP] + ATP = a fatty acyl-[ACP] + AMP + diphosphate (RHEA:22660)
General form of 2 reaction(s):
- (2E)-2-butenoate + holo-[ACP] + ATP = (2E)-butenoyl-[ACP] + AMP + diphosphate (RHEA:74899)
- (2E)-decenoate + holo-[ACP] + ATP = (2E)-decenoyl-[ACP] + AMP + diphosphate (RHEA:75539)

Enzymes curated in Swiss-Prot (4 proteins, 4 organisms):
- Mycobacterium marinum (strain ATCC BAA-535 / M): mmaC, Fatty acid--[acyl-carrier-protein] ligase MmaC (B2HKM1; physiological direction left-to-right; experimental; PMID:28634299)
- Streptomyces coeruleorubidus: scoC, Fatty acid--[acyl-carrier-protein] ligase ScoC (P0DX14; physiological direction left-to-right; experimental; PMID:28634299)
- Mycobacterium tuberculosis (strain ATCC 25618 / H37Rv): fadD10, Medium/long-chain-fatty-acid--[acyl-carrier-protein] ligase FadD10 (P9WQ55; physiological direction left-to-right; by similarity)
- Mycobacterium tuberculosis (strain CDC 1551 / Oshkosh): fadD10, Medium/long-chain-fatty-acid--[acyl-carrier-protein] ligase FadD10 (P9WQ54; physiological direction left-to-right; by similarity)

Literature: PMID:28634299
